An enzyme

[Reaction]
  biphenyl-2,3-diol + O2 = 2-hydroxy-6-oxo-6-phenylhexa-2,4-dienoate

[Reactions in KEGG]
  2,3-Dihydroxy-4'-chlorobiphenyl + Oxygen <=> 2-Hydroxy-6-oxo-6-(4'-chlorophenyl)-hexa-2,4-dienoate (R05245)
  3-Chlorocatechol + Oxygen <=> 3-Chloro-2-hydroxymuconic semialdehyde (R07827)
  Biphenyl-2,3-diol + Oxygen <=> 2-Hydroxy-6-oxo-6-phenylhexa-2,4-dienoate (R03462)

[Substrates]
  biphenyl-2,3-diol; O2

[Products]
  2-hydroxy-6-oxo-6-phenylhexa-2,4-dienoate

[Pathways]
  Chlorocyclohexane and chlorobenzene degradation (map00361)
  Dioxin degradation (map00621)
  Metabolic pathways (map01100)
  Microbial metabolism in diverse environments (map01120)

This enzyme is biphenyl-2,3-diol 1,2-dioxygenase.
EC 1.13.11.39
Class: Oxidoreductases > Acting on single donors with incorporation of molecular oxygen (oxygenases) > With incorporation of two atoms of oxygen
Systematic name: biphenyl-2,3-diol:oxygen 1,2-oxidoreductase (ring-opening)
Also called: 2,3-dihydroxybiphenyl dioxygenase; biphenyl-2,3-diol dioxygenase; bphC (gene name); biphenyl-2,3-diol:oxygen 1,2-oxidoreductase (decyclizing)

[Comment]
  Contains Fe2+ or Mn2+ [3]. This enzyme participates in the degradation pathway of biphenyl and PCB (poly chlorinated biphenyls), and catalyses the first ring cleavage step by incorporating two oxygen atoms into the catechol ring formed by EC 1.3.1.56, cis-2,3-dihydrobiphenyl-2,3-diol dehydrogenase.The enzyme from the bacterium Burkholderia xenovorans LB400 can also process catechol, 3-methylcatechol, and 4-methylcatechol, but less efficiently [1]. The enzyme from the carbazole-degrader Pseudomonas resinovorans strain CA10 also accepts 2'-aminobiphenyl-2,3-diol [5]. The enzyme from Ralstonia sp. SBUG 290 can also accept 1,2-dihydroxydibenzofuran and 1,2-dihydroxynaphthalene [4]. The enzyme is strongly inhibited by the substrate [1].Not identical with EC 1.13.11.2 catechol 2,3-dioxygenase.

[Orthologs]
  biphenyl-2,3-diol 1,2-dioxygenase (bphC, K00462)

[History]
  EC 1.13.11.39 created 1989

[References]
  Eltis LD et al. Purification and crystallization of 2,3-dihydroxybiphenyl 1,2-dioxygenase. J Biol Chem 268:2727-32 (1993) PMID:8428946
  Uragami Y et al. Crystal structures of substrate free and complex forms of reactivated BphC, an extradiol type ring-cleavage dioxygenase. J Inorg Biochem 83:269-79 (2001) PMID:11293547
  Hatta T et al. Characterization of a novel thermostable Mn(II)-dependent 2,3-dihydroxybiphenyl 1,2-dioxygenase from a polychlorinated biphenyl- and naphthalene-degrading Bacillus sp. JF8. J Biol Chem 278:21483-92 (2003) PMID:12672826
  Wesche J et al. The bphC gene-encoded 2,3-dihydroxybiphenyl-1,2-dioxygenase is involved in complete degradation of dibenzofuran by the biphenyl-degrading bacterium Ralstonia sp. SBUG 290. J Appl Microbiol 98:635-45 (2005) PMID:15715866
  Iwata K et al. Expression, purification, and characterization of 2'-aminobiphenyl-2,3-diol 1,2-dioxygenase from carbazole-degrader Pseudomonas resinovorans strain CA10. Biosci Biotechnol Biochem 67:300-7 (2003) PMID:12728990
